pip5k1ab (ZFIN:ZDB-GENE-041111-123)
Organism: Danio rerio
Type: Gene Ontology causal activity model

Annotated activities:
- pip5k1ab acts causally upstream of or within endocytosis [mutant phenotype: PMID 25838181]